Streptozocin (part 11 of 25)
Rattus norvegicus, Comparative Toxicogenomics Database, MeSH D013311

- [Ascorbic Acid co-treated with Vitamin E co-treated with beta Carotene co-treated with Copper] inhibits the reaction [Streptozocin results in decreased expression of SOD2 mRNA] (PMID 18779489)
- [Ascorbic Acid co-treated with Vitamin E co-treated with beta Carotene co-treated with Copper] inhibits the reaction [Streptozocin results in decreased expression of SOD2 protein] (PMID 18779489)
- [Dietary Fats co-treated with Streptozocin] results in decreased expression of SOD2 mRNA (PMID 35786680)
- Gliclazide inhibits the reaction [[Streptozocin co-treated with Cholesterol, Dietary] results in decreased expression of SOD2 protein] (PMID 14871415)
- idebenone inhibits the reaction [Streptozocin results in decreased expression of SOD2 protein] (PMID 34175429)
- Plant Extracts inhibits the reaction [Streptozocin results in decreased expression of and results in decreased activity of SOD2 protein] (PMID 21799698)
- [Streptozocin co-treated with Cholesterol, Dietary] results in decreased expression of SOD2 protein (PMID 14871415)
- Streptozocin results in decreased expression of and results in decreased activity of SOD2 protein (PMID 21799698)
- STUB1 inhibits the reaction [Streptozocin results in decreased expression of SOD2 protein] (PMID 35442559)
- Thioctic Acid inhibits the reaction [Streptozocin results in decreased activity of SOD2 protein] (PMID 19951573)
- Trientine inhibits the reaction [Streptozocin results in decreased expression of SOD2 protein] (PMID 19634143)
- cobaltiprotoporphyrin inhibits the reaction [Streptozocin results in decreased expression of SOD3 protein] (PMID 15821039)
- tin mesoporphyrin inhibits the reaction [cobaltiprotoporphyrin inhibits the reaction [Streptozocin results in decreased expression of SOD3 protein]] (PMID 15821039)
- Trientine inhibits the reaction [Streptozocin results in decreased expression of SOD3 mRNA] (PMID 16973718)
- Trientine inhibits the reaction [Streptozocin results in decreased expression of SOD3 protein] (PMID 16973718)
- Streptozocin results in decreased expression of and results in decreased activity of SORD protein (PMID 8761460)
- Pioglitazone inhibits the reaction [Streptozocin results in increased expression of SPP1 mRNA] (PMID 16979161)
- Pioglitazone inhibits the reaction [Streptozocin results in increased expression of SPP1 protein] (PMID 16979161)
- vanadyl sulfate inhibits the reaction [Streptozocin results in increased expression of SPP1 mRNA] (PMID 16684804)
- [Resveratrol co-treated with Streptozocin] results in increased expression of SPSB4 mRNA (PMID 25905778)
- [Dietary Fats co-treated with Streptozocin co-treated with Carbamazepine] results in decreased expression of SQSTM1 protein (PMID 35786680)
- [Dietary Fats co-treated with Streptozocin] results in increased expression of SQSTM1 protein (PMID 35786680)
- Allopurinol inhibits the reaction [Streptozocin results in increased expression of SREBF1 mRNA] (PMID 23647015)
- Allopurinol inhibits the reaction [Streptozocin results in increased expression of SREBF1 protein] (PMID 23647015)
- [[Dietary Fats co-treated with Carbamazepine] affects the susceptibility to Streptozocin] which results in decreased expression of SREBF1 mRNA (PMID 35786680)
- [Dietary Fats co-treated with Streptozocin co-treated with Carbamazepine] results in decreased expression of SREBF1 mRNA (PMID 35786680)
- [Dietary Fats co-treated with Streptozocin] results in increased expression of SREBF1 mRNA (PMID 31100278)
- [Dietary Fats co-treated with Streptozocin] results in increased expression of SREBF1 protein (PMID 31100278)
- Fungal Polysaccharides inhibits the reaction [[Dietary Fats co-treated with Streptozocin] results in increased expression of SREBF1 mRNA] (PMID 31100278)
- Fungal Polysaccharides inhibits the reaction [[Dietary Fats co-treated with Streptozocin] results in increased expression of SREBF1 protein] (PMID 31100278)
- Metformin inhibits the reaction [[Dietary Fats co-treated with Streptozocin] results in increased expression of SREBF1 mRNA] (PMID 31100278)
- Metformin inhibits the reaction [[Dietary Fats co-treated with Streptozocin] results in increased expression of SREBF1 protein] (PMID 31100278)
- myricetin inhibits the reaction [[Streptozocin co-treated with Cadmium] results in increased expression of SREBF1 protein] (PMID 25240712)
- nuciferine inhibits the reaction [Streptozocin results in increased expression of SREBF1 mRNA] (PMID 33817209)
- Quercetin inhibits the reaction [Streptozocin results in increased expression of SREBF1 mRNA] (PMID 23647015)
- Quercetin inhibits the reaction [Streptozocin results in increased expression of SREBF1 protein] (PMID 23647015)
- [Streptozocin co-treated with Cadmium] results in increased expression of SREBF1 protein (PMID 25240712)
- Allopurinol inhibits the reaction [Streptozocin results in increased expression of SREBF2 mRNA] (PMID 23647015)
- Allopurinol inhibits the reaction [Streptozocin results in increased expression of SREBF2 protein] (PMID 23647015)
- [[Dietary Fats co-treated with Carbamazepine] affects the susceptibility to Streptozocin] which results in decreased expression of SREBF2 mRNA (PMID 35786680)
- [Dietary Fats co-treated with Streptozocin co-treated with Carbamazepine] results in decreased expression of SREBF2 mRNA (PMID 35786680)
- myricetin inhibits the reaction [[Streptozocin co-treated with Cadmium] results in increased expression of SREBF2 protein] (PMID 25240712)
- Quercetin inhibits the reaction [Streptozocin results in increased expression of SREBF2 mRNA] (PMID 23647015)
- Quercetin inhibits the reaction [Streptozocin results in increased expression of SREBF2 protein] (PMID 23647015)
- [Streptozocin co-treated with Cadmium] results in increased expression of SREBF2 protein (PMID 25240712)
- [[Streptozocin co-treated with Carbamazepine] affects the susceptibility to Dietary Fats] which results in decreased expression of SREBF2 mRNA (PMID 35786680)
- vanadyl sulfate inhibits the reaction [Streptozocin results in increased expression of ST3GAL5 mRNA] (PMID 16684804)
- 7-hydroxycoumarin inhibits the reaction [Streptozocin results in increased expression of STAT3 mRNA] (PMID 36650709)
- 7-hydroxycoumarin inhibits the reaction [Streptozocin results in increased expression of STAT3 protein] (PMID 36650709)
- Acetylcysteine inhibits the reaction [Streptozocin results in decreased phosphorylation of STAT3 protein] (PMID 21912612)
- Allopurinol promotes the reaction [Acetylcysteine inhibits the reaction [Streptozocin results in decreased phosphorylation of STAT3 protein]] (PMID 21912612)
- Enalapril inhibits the reaction [Streptozocin results in increased expression of STAT3 mRNA] (PMID 19958114)
- Enalapril inhibits the reaction [Streptozocin results in increased expression of STAT3 protein] (PMID 19958114)
- nifuroxazide inhibits the reaction [Streptozocin results in increased phosphorylation of STAT3 protein] (PMID 29291386)
- Phosphocreatine inhibits the reaction [Streptozocin results in increased phosphorylation of STAT3 protein] (PMID 34455488)
- Propofol promotes the reaction [Streptozocin results in decreased phosphorylation of STAT3 protein] (PMID 24810525)
- Rosiglitazone inhibits the reaction [Streptozocin results in increased phosphorylation of STAT3 protein] (PMID 21599458)
- Simvastatin inhibits the reaction [Streptozocin results in increased phosphorylation of STAT3 protein] (PMID 20821229)
- STUB1 inhibits the reaction [Streptozocin results in increased phosphorylation of TNFA protein] (PMID 35442559)
- Resveratrol inhibits the reaction [[Streptozocin co-treated with Niacinamide] results in decreased expression of STX4 mRNA] (PMID 25999625)
- [Streptozocin co-treated with Niacinamide] results in decreased expression of STX4 mRNA (PMID 25999625)
- [Resveratrol co-treated with Streptozocin] results in decreased expression of SULT1C2 mRNA (PMID 25905778)
- fasudil inhibits the reaction [Streptozocin results in decreased expression of SYP mRNA] (PMID 22062134)
- fasudil inhibits the reaction [Streptozocin results in decreased expression of SYP protein] (PMID 22062134)
- Vitamin B 12 inhibits the reaction [Streptozocin results in decreased expression of SYP protein] (PMID 38049026)
- 4-phenylbutyric acid inhibits the reaction [Streptozocin results in decreased expression of SYVN1 protein] (PMID 30980806)
- Botulinum Toxins, Type A inhibits the reaction [Streptozocin results in decreased expression of TAC1 protein] (PMID 30583000)
- Butylated Hydroxytoluene inhibits the reaction [Streptozocin results in increased expression of TAC1 mRNA] (PMID 9748608)
- capsazepine inhibits the reaction [Streptozocin results in decreased expression of TAC1 protein] (PMID 30583000)
- imirestat inhibits the reaction [Streptozocin results in decreased expression of TAC1 protein] (PMID 1374869)
- RN 1734 inhibits the reaction [Streptozocin results in decreased expression of TAC1 protein] (PMID 30583000)
- sorbinil inhibits the reaction [Streptozocin results in increased expression of TAC1 mRNA] (PMID 9748608)
- U 0126 inhibits the reaction [Streptozocin results in decreased expression of TAC1 protein] (PMID 30583000)
- baicalin inhibits the reaction [Streptozocin results in decreased expression of TEK mRNA] (PMID 34414639)
- Enalapril inhibits the reaction [Streptozocin results in increased expression of TEK mRNA] (PMID 19958114)
- Simvastatin inhibits the reaction [Streptozocin results in increased expression of TEK mRNA] (PMID 20821229)
- iron pentacarbonyl inhibits the reaction [Streptozocin results in increased expression of TFRC mRNA] (PMID 22170771)
- 1-hexacosanol inhibits the reaction [Streptozocin results in increased expression of TGFB1 protein] (PMID 16859672)
- 3,3',4,5'-tetrahydroxystilbene inhibits the reaction [Streptozocin results in increased expression of TGFB1 protein] (PMID 31323227)
- 7,3'-dihydroxy-4'-methoxyisoflavone inhibits the reaction [[Dietary Fats co-treated with Streptozocin] results in increased expression of TGFB1 protein] (PMID 31726037)
- 7-hydroxycoumarin inhibits the reaction [Streptozocin results in increased expression of TGFB1 mRNA] (PMID 36650709)
- 7-hydroxycoumarin inhibits the reaction [Streptozocin results in increased expression of TGFB1 protein] (PMID 36650709)
- Aspirin inhibits the reaction [Streptozocin results in increased expression of TGFB1 mRNA] (PMID 14586741)
- baicalin inhibits the reaction [Streptozocin results in decreased expression of TGFB1 mRNA] (PMID 34414639)
- benazepril inhibits the reaction [Streptozocin results in increased expression of TGFB1 mRNA] (PMID 16409969, 16523407)
- benazepril inhibits the reaction [Streptozocin results in increased expression of TGFB1 protein] (PMID 20844835)
- bisphenol A diglycidyl ether inhibits the reaction [Calcitriol inhibits the reaction [Streptozocin results in increased expression of TGFB1 mRNA]] (PMID 29953732)
- bisphenol A diglycidyl ether inhibits the reaction [Calcitriol inhibits the reaction [Streptozocin results in increased expression of TGFB1 protein]] (PMID 29953732)
- Calcitriol inhibits the reaction [Streptozocin results in increased expression of TGFB1 mRNA] (PMID 29953732)
- Calcitriol inhibits the reaction [Streptozocin results in increased expression of TGFB1 protein] (PMID 29953732)
- crocin inhibits the reaction [[Streptozocin co-treated with Dietary Fats] results in increased expression of TGFB1 protein] (PMID 33021114)
- crocin inhibits the reaction [Streptozocin results in increased expression of TGFB1 protein] (PMID 29409856)
- crocin promotes the reaction [Quercetin inhibits the reaction [[Streptozocin co-treated with Dietary Fats] results in increased expression of TGFB1 protein]] (PMID 33021114)
- danggui buxue decoction inhibits the reaction [Streptozocin results in increased expression of TGFB1 mRNA] (PMID 16523407)
- dapagliflozin inhibits the reaction [[Streptozocin co-treated with Fructose] results in increased expression of and results in increased secretion of TGFB1 protein] (PMID 30551545)
- dapagliflozin inhibits the reaction [Streptozocin results in increased expression of TGFB1 protein] (PMID 37352119)
- dapagliflozin promotes the reaction [Metformin inhibits the reaction [[Streptozocin co-treated with Fructose] results in increased expression of and results in increased secretion of TGFB1 protein]] (PMID 30551545)
- [Dietary Fats co-treated with Streptozocin] results in increased expression of TGFB1 protein (PMID 31726037)
- Ellagic Acid inhibits the reaction [[Streptozocin co-treated with Dietary Fats] results in increased expression of TGFB1 protein] (PMID 24877639)
- Enalapril inhibits the reaction [Streptozocin results in increased expression of TGFB1 mRNA] (PMID 15309289)
- Enalapril inhibits the reaction [Streptozocin results in increased expression of TGFB1 protein] (PMID 23733546)
- esculetin inhibits the reaction [Streptozocin results in increased expression of TGFB1 protein] (PMID 21450970)
- fasudil inhibits the reaction [Streptozocin results in increased expression of TGFB1 protein] (PMID 23376009)
- fenugreek seed meal inhibits the reaction [Streptozocin results in increased expression of TGFB1 mRNA] (PMID 25057273)
- fenugreek seed meal inhibits the reaction [Streptozocin results in increased expression of TGFB1 protein] (PMID 25057273)
- Flavonoids inhibits the reaction [Streptozocin results in increased expression of TGFB1 protein] (PMID 31696645)
- Gallic Acid inhibits the reaction [[Streptozocin co-treated with Dietary Fats] results in increased expression of TGFB1 protein] (PMID 26341651)
- Gallic Acid inhibits the reaction [Streptozocin results in increased expression of TGFB1 protein] (PMID 29331653)
- hesperetin inhibits the reaction [[Streptozocin co-treated with Dietary Fats] results in increased expression of TGFB1 protein] (PMID 34922902)
- mangiferin inhibits the reaction [Streptozocin results in increased secretion of TGFB1 protein] (PMID 19960420)
- Metformin inhibits the reaction [[Streptozocin co-treated with Dietary Fats] results in increased expression of TGFB1 protein] (PMID 33021114)
- Metformin inhibits the reaction [[Streptozocin co-treated with Fructose] results in increased expression of and results in increased secretion of TGFB1 protein] (PMID 30551545)
- myricetin inhibits the reaction [[Streptozocin co-treated with Cadmium] results in increased expression of TGFB1 protein] (PMID 25240712)
- nifuroxazide inhibits the reaction [Streptozocin results in increased expression of TGFB1 protein] (PMID 29291386)
- Plant Extracts inhibits the reaction [[Streptozocin co-treated with Dietary Fats] results in increased expression of TGFB1 protein] (PMID 34922902)
- Pyridoxamine inhibits the reaction [Streptozocin results in increased expression of TGFB1 mRNA] (PMID 15309289)
- Quercetin inhibits the reaction [[Streptozocin co-treated with Dietary Fats] results in increased expression of TGFB1 protein] (PMID 33021114, 34922902)
- Quercetin promotes the reaction [crocin inhibits the reaction [[Streptozocin co-treated with Dietary Fats] results in increased expression of TGFB1 protein]] (PMID 33021114)
- Resveratrol inhibits the reaction [Streptozocin results in increased expression of TGFB1 protein] (PMID 21300041)
- [Streptozocin co-treated with Cadmium] results in increased expression of TGFB1 protein (PMID 25240712)
- [Streptozocin co-treated with Dietary Fats] results in increased expression of TGFB1 protein (PMID 24877639, 26341651, 33021114)
- [Streptozocin co-treated with Fructose] results in increased expression of and results in increased secretion of TGFB1 protein (PMID 30551545)
- [Streptozocin co-treated with Ramipril] results in increased expression of TGFB1 protein (PMID 31062909)
- [Streptozocin co-treated with Resveratrol co-treated with Ramipril] results in increased expression of TGFB1 protein (PMID 31062909)
- [Streptozocin co-treated with Resveratrol] results in increased expression of TGFB1 protein (PMID 31062909)
- sulbutiamine inhibits the reaction [Streptozocin results in increased expression of TGFB1 protein] (PMID 37224990)
- Thioctic Acid inhibits the reaction [Streptozocin results in increased expression of TGFB1 mRNA] (PMID 15309289)
- Trientine inhibits the reaction [Streptozocin results in increased expression of TGFB1 mRNA] (PMID 16973718)
- Tropisetron inhibits the reaction [Streptozocin results in increased expression of TGFB1 mRNA] (PMID 33387473)
- Valsartan inhibits the reaction [Streptozocin results in increased expression of TGFB1 mRNA] (PMID 11798641)
- Valsartan inhibits the reaction [Streptozocin results in increased expression of TGFB1 protein] (PMID 11798641, 23733546)
- Vitamin E inhibits the reaction [Streptozocin results in increased expression of TGFB1 mRNA] (PMID 15309289)
- XLF-III-43 inhibits the reaction [Streptozocin results in increased expression of TGFB1 protein] (PMID 19895808)
- Zinc inhibits the reaction [Streptozocin results in increased expression of TGFB1 mRNA] (PMID 31009641)
- zingerone inhibits the reaction [Streptozocin results in increased expression of TGFB1 protein] (PMID 28904557)
- benazepril inhibits the reaction [Streptozocin results in increased expression of TGFBR1 mRNA] (PMID 11798618)
- benazepril inhibits the reaction [Streptozocin results in increased expression of TGFBR1 protein] (PMID 11798618)
- [Streptozocin co-treated with Resveratrol co-treated with Ramipril] results in decreased expression of TGFBR3 protein (PMID 31062909)
- Metformin inhibits the reaction [[Streptozocin co-treated with Dietary Fats] results in increased expression of TH protein] (PMID 35085591)
- [Streptozocin co-treated with Dietary Fats] results in increased expression of TH protein (PMID 35085591)
- Vitamin B 12 inhibits the reaction [Streptozocin results in decreased expression of TH protein] (PMID 38049026)
- [Resveratrol co-treated with Streptozocin] results in increased expression of THBD mRNA (PMID 25905778)
- Pioglitazone inhibits the reaction [Streptozocin results in increased expression of THBS1 mRNA] (PMID 17063547)
- Pioglitazone inhibits the reaction [Streptozocin results in increased expression of THBS1 protein] (PMID 17063547)
- vanadyl sulfate inhibits the reaction [Streptozocin results in increased expression of THBS4 mRNA] (PMID 16684804)
- Fructose inhibits the reaction [Streptozocin results in decreased expression of THRSP mRNA] (PMID 2177838)
- Olive Oil promotes the reaction [Streptozocin results in increased activity of TIMP1 protein] (PMID 25246140)
- [Resveratrol co-treated with Streptozocin] results in increased expression of TIMP1 mRNA (PMID 25905778)
- rhapontin inhibits the reaction [Streptozocin results in decreased expression of TIMP1 mRNA] (PMID 32662907)
- benazepril inhibits the reaction [Streptozocin results in increased expression of TIMP2 mRNA] (PMID 16732983, 20821936)
- benazepril inhibits the reaction [Streptozocin results in increased expression of TIMP2 protein] (PMID 16732983, 20821936)
- Olive Oil promotes the reaction [Streptozocin results in increased activity of TIMP2 protein] (PMID 25246140)
- Trientine inhibits the reaction [Streptozocin results in increased expression of TINAG protein] (PMID 19634143)
- [benphothiamine co-treated with Streptozocin] results in increased activity of TKT protein (PMID 12592403)
- crocin inhibits the reaction [Streptozocin results in increased expression of TLR4 protein] (PMID 29409856)
- Glyburide inhibits the reaction [Streptozocin results in increased expression of TLR4 protein] (PMID 36504472)
- myrtenol inhibits the reaction [Streptozocin results in increased expression of TLR4 mRNA] (PMID 34477272)
- sulbutiamine inhibits the reaction [Streptozocin results in increased expression of TLR4 protein] (PMID 37224990)
- Tropisetron inhibits the reaction [Streptozocin results in increased expression of TLR4 protein] (PMID 36504472)
- [Resveratrol co-treated with Streptozocin] results in increased expression of TMED3 mRNA (PMID 25905778)
- [Resveratrol co-treated with Streptozocin] results in increased expression of TMSB10 mRNA (PMID 25905778)
- 3,3',4,5'-tetrahydroxystilbene inhibits the reaction [Streptozocin results in increased expression of TNF mRNA] (PMID 31323227)
- 4-methyl-2-((2-methylbenzyl) amino)-1,3-thiazole-5-carboxylic acid inhibits the reaction [Streptozocin results in increased expression of TNF protein] (PMID 29233026)
- 7,3'-dihydroxy-4'-methoxyisoflavone inhibits the reaction [[Dietary Fats co-treated with Streptozocin] results in increased expression of TNF protein] (PMID 31726037)
- 7-hydroxycoumarin inhibits the reaction [Streptozocin results in increased expression of TNF protein] (PMID 36650709)
- Acetates inhibits the reaction [[Streptozocin co-treated with Fructose] results in increased expression of TNF protein] (PMID 34656705)
- Acetylcysteine inhibits the reaction [Streptozocin results in increased expression of TNF protein] (PMID 21912612)
- arjunolic acid inhibits the reaction [Streptozocin results in increased expression of TNF protein] (PMID 19682444, 20053369)
- Aspirin inhibits the reaction [Streptozocin results in increased expression of TNF protein] (PMID 20223228)
- Atorvastatin inhibits the reaction [Streptozocin results in increased expression of TNF protein] (PMID 17589825)
- bisacurone inhibits the reaction [[Dietary Sugars co-treated with Dietary Fats co-treated with Streptozocin] results in increased expression of TNF protein] (PMID 36510688)
- caffeic acid phenethyl ester inhibits the reaction [Streptozocin results in increased expression of TNF protein] (PMID 24508943)
- caryophyllene inhibits the reaction [Streptozocin results in increased expression of TNF protein] (PMID 26748309)
- chromium nicotinic acid complex inhibits the reaction [Streptozocin results in increased secretion of TNF protein] (PMID 17854708)
- cloricromen inhibits the reaction [Streptozocin results in increased expression of TNF protein] (PMID 19279317)
- Curcumin inhibits the reaction [Streptozocin results in decreased expression of TNF protein] (PMID 25541178)
- Curcumin inhibits the reaction [Streptozocin results in increased expression of TNF protein] (PMID 24760747)
- dapagliflozin inhibits the reaction [[Dietary Fats co-treated with Streptozocin] results in increased expression of TNF protein] (PMID 34391751)
- dapagliflozin inhibits the reaction [[Streptozocin co-treated with Fructose] results in increased expression of and results in increased secretion of TNF protein] (PMID 30551545)
- dapagliflozin promotes the reaction [Metformin inhibits the reaction [[Streptozocin co-treated with Fructose] results in increased expression of and results in increased secretion of TNF protein]] (PMID 30551545)
- [Dietary Fats co-treated with Streptozocin co-treated with Quercetin] affects the expression of TNF mRNA (PMID 21439094)
- [Dietary Fats co-treated with Streptozocin] inhibits the reaction [Ovalbumin results in increased expression of TNF protein] (PMID 36547818)
- [Dietary Fats co-treated with Streptozocin] results in increased expression of TNF mRNA (PMID 31100278)
- [Dietary Fats co-treated with Streptozocin] results in increased expression of TNF protein (PMID 31100278, 31726037, 34391751)
- [Dietary Sugars co-treated with Dietary Fats co-treated with Streptozocin] results in increased expression of TNF protein (PMID 36510688)
- Diosgenin inhibits the reaction [Streptozocin results in increased expression of TNF mRNA] (PMID 35305976)
- Diosgenin inhibits the reaction [Streptozocin results in increased expression of TNF protein] (PMID 35305976)
- diphenyldiselenide inhibits the reaction [Streptozocin results in increased expression of TNF mRNA] (PMID 33639173)
- diphenyldiselenide inhibits the reaction [Streptozocin results in increased expression of TNF protein] (PMID 33639173)
- Ellagic Acid inhibits the reaction [[Streptozocin co-treated with Dietary Fats] results in increased expression of TNF protein] (PMID 24877639)
- Enalapril inhibits the reaction [Streptozocin results in increased expression of TNF mRNA] (PMID 16336586, 17167242)
- Fungal Polysaccharides inhibits the reaction [[Dietary Fats co-treated with Streptozocin] results in increased expression of TNF mRNA] (PMID 31100278)
- Fungal Polysaccharides inhibits the reaction [[Dietary Fats co-treated with Streptozocin] results in increased expression of TNF protein] (PMID 31100278)
- Gallic Acid inhibits the reaction [[Streptozocin co-treated with Dietary Fats] results in increased expression of TNF protein] (PMID 26341651)
- Gliclazide inhibits the reaction [[Niacinamide co-treated with Streptozocin] results in increased expression of TNF protein] (PMID 20307516)
- Gliclazide inhibits the reaction [Streptozocin results in increased expression of TNF protein] (PMID 20643114)
- Glyburide inhibits the reaction [[Dietary Sugars co-treated with Dietary Fats co-treated with Streptozocin] results in increased expression of TNF protein] (PMID 36510688)
- Glyburide inhibits the reaction [Streptozocin results in increased expression of TNF mRNA] (PMID 30817903, 33724628)
- Glyburide inhibits the reaction [Streptozocin results in increased expression of TNF protein] (PMID 24760747, 26748309, 33724628)
- hesperetin inhibits the reaction [[Streptozocin co-treated with Dietary Fats] results in increased expression of TNF protein] (PMID 34922902)
- Ibuprofen inhibits the reaction [Streptozocin results in increased expression of TNF protein] (PMID 24333387)
- Insulin promotes the reaction [Ozone inhibits the reaction [Streptozocin results in increased expression of TNF mRNA]] (PMID 26614261)
- isoquercitrin inhibits the reaction [Streptozocin results in increased expression of TNF mRNA] (PMID 30817903)
- mangiferin inhibits the reaction [Streptozocin results in increased expression of TNF protein] (PMID 37044004)
- Melatonin inhibits the reaction [Streptozocin results in increased expression of TNF protein] (PMID 32554039)
- Memantine inhibits the reaction [Streptozocin results in increased expression of TNF protein] (PMID 24333387)
- Metformin inhibits the reaction [[Streptozocin co-treated with Dietary Fats] results in increased expression of TNF protein] (PMID 35085591)
- Metformin inhibits the reaction [[Streptozocin co-treated with Fructose] results in increased expression of and results in increased secretion of TNF protein] (PMID 30551545)
- Metformin inhibits the reaction [Streptozocin results in increased expression of TNF mRNA] (PMID 21457706, 33639173)
- Metformin inhibits the reaction [Streptozocin results in increased expression of TNF protein] (PMID 33639173)
- Metformin promotes the reaction [[Dietary Fats co-treated with Streptozocin] inhibits the reaction [Ovalbumin results in increased expression of TNF protein]] (PMID 36547818)
- morin analog inhibits the reaction [[Streptozocin co-treated with Dietary Fats] results in increased expression of TNF protein] (PMID 24854284)
- myrtenol inhibits the reaction [Streptozocin results in increased expression of TNF protein] (PMID 34477272)
- [Niacinamide co-treated with Streptozocin] results in increased expression of TNF protein (PMID 20307516)
- nifuroxazide inhibits the reaction [Streptozocin results in increased expression of TNF mRNA] (PMID 29291386)
- Ozone inhibits the reaction [Streptozocin results in increased expression of TNF mRNA] (PMID 26614261)
- Pentoxifylline inhibits the reaction [Streptozocin results in increased expression of TNF mRNA] (PMID 17167242)
- Phycocyanin inhibits the reaction [Streptozocin results in increased expression of TNF protein] (PMID 32805344)
- picolinic acid inhibits the reaction [Streptozocin results in increased secretion of TNF protein] (PMID 17854708)
- [pimagedine co-treated with Fatty Acids, Omega-3] inhibits the reaction [Streptozocin results in increased expression of and results in increased secretion of TNF protein] (PMID 12123627)
- pinitol inhibits the reaction [Streptozocin results in increased expression of TNF protein] (PMID 20643114)
- Pioglitazone inhibits the reaction [Streptozocin results in increased expression of TNF protein] (PMID 29233026, 37044004)
- piperlongumine inhibits the reaction [Streptozocin results in increased expression of TNF mRNA] (PMID 33724628)
- piperlongumine inhibits the reaction [Streptozocin results in increased expression of TNF protein] (PMID 33724628)
- Plant Extracts inhibits the reaction [[Streptozocin co-treated with Dietary Fats] results in increased expression of TNF protein] (PMID 34922902)
- Pyridoxamine inhibits the reaction [Streptozocin results in increased expression of TNF protein] (PMID 15309289)
- Quercetin inhibits the reaction [[Streptozocin co-treated with Dietary Fats] results in increased expression of TNF protein] (PMID 34922902)
- Resveratrol inhibits the reaction [[Niacinamide co-treated with Streptozocin] results in increased expression of TNF protein] (PMID 20307516)
- Resveratrol inhibits the reaction [[Streptozocin co-treated with Niacinamide] results in increased expression of TNF protein] (PMID 21439372)
- Resveratrol inhibits the reaction [Streptozocin results in increased expression of TNF protein] (PMID 24513509)
- rhapontin inhibits the reaction [Streptozocin results in increased expression of TNF mRNA] (PMID 32662907)
- Rivastigmine inhibits the reaction [Streptozocin results in increased expression of TNF protein] (PMID 32805344)
- SMe1EC2 promotes the reaction [Streptozocin results in increased expression of TNF protein] (PMID 18999900)
- sodium arsenate promotes the reaction [Streptozocin results in increased expression of TNF protein] (PMID 30144451)
- [Streptozocin co-treated with Dietary Fats] results in increased expression of TNF protein (PMID 20665664, 24854284, 24877639)
